Regulated entity: TBK1
Type: protein
Organism: Homo sapiens
Identifier: Q9UHD2
Protein name: Serine/threonine-protein kinase TBK1

Curated causal relations that act on it:
- IKBKE (Inhibitor of nuclear factor kappa-B kinase subunit epsilon) up-regulates the activity of TBK1 by binding.
  Evidence (PMID 24622840; Homo sapiens): STING recruits TBK1 and IKKε and forms the TBK1-IKKε complex via the association with TRAF3. The TBK1 complex induces the phosphorylation, dimerization, and nuclear translocation of IRF3.
- MAVS (Mitochondrial antiviral-signaling protein) up-regulates the activity of TBK1 by binding.
  Evidence (PMID 25636800; Homo sapiens): After ligand binding, cGAS and RIG-I signal through respective adaptor proteins STING and MAVS to recruit the kinases IKK and TBK1, which then activate the transcription factors NF-κB and interferon regulatory factor 3 (IRF3), respectively.
- OPTN (Optineurin) up-regulates the activity of TBK1 by binding.
  Evidence (PMID 20174559; Homo sapiens, HEK-293 cell): Using biochemical experiments we showed that optineurin interacts with the protein kinase TBK1 and the ubiquitin ligase TRAF3. Furthermore, a mutation in optineurin that prevents the interaction with the small protein modifier ubiquitin (D474N) ablated the negative regulatory function of optineurin.
- STING1 (Stimulator of interferon genes protein) up-regulates the activity of TBK1 by binding.
  Evidence (PMID 24622840; Homo sapiens): MAVS also interacts with STING that locates at the ER (endoplasmic reticulum), and induces the ubiquitination and dimerization of STING. The activated STING recruits TBK1 and IRF3 and contributes to the phosphorylation of IRF3 mediated by TBK1.
- TICAM1 (TIR domain-containing adapter molecule 1) up-regulates the activity of TBK1 by binding.
  Evidence (PMID 14530355; Homo sapiens, HEK-293 cell): Toll/il-1 receptor domain-containing adaptor inducing ifn-beta (trif) associates with tnf receptor-associated factor 6 and tank-binding kinase 1, and activates two distinct transcription factors, nf-kappa b and ifn-regulatory factor-3, in the toll-like receptor signaling
- TRAF3 (TNF receptor-associated factor 3) up-regulates the activity of TBK1 by binding.
  Evidence (PMID 24622840; Homo sapiens): MAVS also interacts with STING that locates at the ER (endoplasmic reticulum), and induces the ubiquitination and dimerization of STING. The activated STING recruits TBK1 and IRF3 and contributes to the phosphorylation of IRF3 mediated by TBK1.
- TRIM23 (E3 ubiquitin-protein ligase TRIM23) up-regulates the activity of TBK1 by binding.
  Evidence (PMID 28871090; Homo sapiens, HEK-293 cell): TRIM23 interacts with TBK1 and p62. TRIM23 GTPase activates TBK1 to phosphorylate p62. Biochemical characterization showed that TRIM23 binds with its C-terminal ARF domain to the N-terminal KD of TBK1, and that GTP hydrolysis activity of the ARF stimulates TBK1-mediated phosphorylation of p62 at S403 in its ubiquitin-associated (UBA) domain, which was shown to promote cargo recruitment and autophagic flux
- PRKCQ (Protein kinase C theta type) up-regulates the activity of TBK1 by phosphorylation at Ser716 (HILERFGsLTMDGGL).
  Evidence (PMID 31792381; Homo sapiens): TBKBP1 recruits TBK1 to protein kinase C-theta (PKCθ) through a scaffold protein, CARD10. This enables PKCθ to phosphorylate TBK1 at Ser 716, a crucial step for TBK1 activation
- PTK2B (Protein-tyrosine kinase 2-beta) up-regulates the activity of TBK1 by phosphorylation at Tyr591 (KFDKQKLyYHATKAM).
  Evidence (PMID 37989995; Homo sapiens, HEK-293T cell): Mechanistically, we demonstrate that PTK2B directly phosphorylates residue Tyr591 of TBK1, which increases TBK1 oligomerization and activation.
- RIPK1 (Receptor-interacting serine/threonine-protein kinase 1) up-regulates the activity of TBK1 by phosphorylation.
  Evidence (PMID 36198273; Homo sapiens): Additionally, RIPK1-dependent hyper-phosphorylation of TBK1 in Casp8 Ripk3 cells occurred during MNV-1 infection (Figure 4F). RIPK1 and its kinase activity were required to promote increased TBK1 phosphorylation in the absence of caspase-8 (Figure 3E), suggesting that RIPK1 may promote TBK1 activation.
- TBKBP1 (TANK-binding kinase 1-binding protein 1) up-regulates the activity of TBK1 by relocalization.
  Evidence (PMID 31792381; Homo sapiens): TBKBP1 recruits TBK1 to protein kinase C-theta (PKCθ) through a scaffold protein, CARD10. This enables PKCθ to phosphorylate TBK1 at Ser 716, a crucial step for TBK1 activation
- TFEB (Transcription factor EB) increases the expression of TBK1 by transcriptional regulation (indirect).
  Evidence (PMID 30145926): Inhibition of DNM or dynein-mediated endocytic trafficking for up to 1 h resulted in translocation of TFEB-GFP to the nucleus in P8B11-HeLa cells (Figure 5(a-c) and a correlated increase in transcription of TFEB-target genes, including MAP1LC3/LC3, SQSTM1, MCOLN1, CTSB, CTSF, and TFEB
- Helicase (Replicase polyprotein 1ab, Severe acute respiratory syndrome coronavirus 2) down-regulates the activity of TBK1 by binding.
  Evidence (PMID 32979938; Homo sapiens, HEK-293 cell): We use unbiased screening to identify SARS-CoV-2 proteins that antagonize type I interferon (IFN-I) response. We found three proteins that antagonize IFN-I production via distinct mechanisms: nonstructural protein 6 (nsp6) binds TANK binding kinase 1 (TBK1) to suppress interferon regulatory factor 3 (IRF3) phosphorylation, nsp13 binds and blocks TBK1 phosphorylation, and open reading frame 6 (ORF6) binds importin Karyopherin α 2 (KPNA2) to inhibit IRF3 nuclear translocation. the results indicate that (1) nsp6 binds to TBK1 without affecting TBK1 phosphorylation, but the nsp6/TBK1 interaction decreases IRF3 phosphorylation, which leads to reduced IFN-β production; and (2) nsp13 binds and inhibits TBK1 phosphorylation, resulting in decreased IRF3 activation and IFN-β production (Figure 2F).
- MTURN (Maturin) down-regulates the activity of TBK1 by binding.
  Evidence (PMID 28704656; Mus musculus, MEF cell): Here we report that viral infection induced upregulation of INKIT, an inhibitor for NF-κB and IRF3 that restricted innate antiviral responses by blocking phosphorylation of p65 and IRF3. Viral infection induced IKK-mediated phosphorylation of INKIT at Ser58, resulting in its dissociation from the IKKs. INKIT is associated with IKKα/β and TBK1/IKKɛ and inhibits the recruitment and phosphorylation of p65 and IRF3, respectively. IKKα and TBK1 phosphorylate INKIT at Ser58, which results in disassociation of INKIT from IKKα or TBK1 and thereby allows for the subsequent recruitment and phosphorylation of p65 and IRF3
- Non-structural protein 6 (Replicase polyprotein 1ab, Severe acute respiratory syndrome coronavirus 2) down-regulates the activity of TBK1 by binding.
  Evidence (PMID 32979938; Homo sapiens): We use unbiased screening to identify SARS-CoV-2 proteins that antagonize type I interferon (IFN-I) response. We found three proteins that antagonize IFN-I production via distinct mechanisms: nonstructural protein 6 (nsp6) binds TANK binding kinase 1 (TBK1) to suppress interferon regulatory factor 3 (IRF3) phosphorylation, nsp13 binds and blocks TBK1 phosphorylation, and open reading frame 6 (ORF6) binds importin Karyopherin α 2 (KPNA2) to inhibit IRF3 nuclear translocation. the results indicate that (1) nsp6 binds to TBK1 without affecting TBK1 phosphorylation, but the nsp6/TBK1 interaction decreases IRF3 phosphorylation, which leads to reduced IFN-β production; and (2) nsp13 binds and inhibits TBK1 phosphorylation, resulting in decreased IRF3 activation and IFN-β production (Figure 2F).
- ORF4b (Non-structural protein ORF4b, Betacoronavirus England 1) down-regulates the activity of TBK1 by binding.
  Evidence (PMID 26631542; Homo sapiens, HEK-293 cell): Previous studies have shown that MERS-CoV ORF4b antagonizes the early antiviral alpha/beta interferon (IFN-α/β) response, which may significantly contribute to MERS-CoV pathogenesis; however, the underlying mechanism is poorly understood. Here, we found that ORF4b in the cytoplasm could specifically bind to TANK binding kinase 1 (TBK1) and IκB kinase epsilon (IKKε), suppress the molecular interaction between mitochondrial antiviral signaling protein (MAVS) and IKKε, and inhibit IFN regulatory factor 3 (IRF3) phosphorylation and subsequent IFN-β production. these results indicate that MERS-CoV ORF4b inhibits the induction of type I IFN through a direct interaction with IKKε/TBK1 in the cytoplasm
- N-[3-[[5-Cyclopropyl-2-(4-morpholin-4-ylanilino)pyrimidin-4-yl]amino]propyl]cyclobutanecarboxamide (chemical) down-regulates the activity of TBK1 by chemical activation.
  Evidence (PMID 23099093; Mus musculus, primary cell): We herein describe the development of a novel series of 2,4-diamino-5-cyclopropyl pyrimidines as potent inhibitors of TBK1/IKKɛ, with improved kinase selectivity and drug-like properties.
- N-[3-[[5-iodo-4-[3-[[oxo(thiophen-2-yl)methyl]amino]propylamino]-2-pyrimidinyl]amino]phenyl]-1-pyrrolidinecarboxamide (chemical) down-regulates TBK1 by chemical inhibition.
  Evidence (Other; Homo sapiens; Selleck)
- PPM1A (Protein phosphatase 1A) down-regulates the activity of TBK1 by dephosphorylation at Ser172 (EDDEQFVsLYGTEEY).
  Evidence (PMID 27419230; Homo sapiens): Furthermore, PPM1A, but not PPM1B, serves as an efficient phosphatase to dephosphorylate Ser 172 residue of both TBK1 and IKKepsilon kinases, which is critical for their kinase activities. In a similar in vitro phosphatase assay, incubation of PPM1A also eliminated TBK1 and IKKepsilon phosphorylation at Ser 172 residue, evidenced by phospho-S172 immunoblotting (XREF_FIG, F and G). These observations suggest that PPM1A may block kinase activities of TBK1 and IKKepsilon.
- PPM1B (Protein phosphatase 1B) down-regulates the activity of TBK1 by dephosphorylation.
  Evidence (PMID 22750291; in vitro): PPM1B dephosphorylates TBK1 in vivo and in vitro. These results demonstrate that PPM1B inhibits TBK1 mediated antiviral signaling by directly dephosphorylating TBK1 at Ser172.
- DYRK2 (Dual specificity tyrosine-phosphorylation-regulated kinase 2) destabilizes TBK1 by phosphorylation at Ser527 (QDIDSRLsPGGSLAD).
  Evidence (PMID 26407194; Homo sapiens, HEK-293 cell): We further found that DYRK2 phosphorylated Ser527 of TBK1, which is essential for the recruitment of NLRP4 and for the E3 ubiquitin ligase DTX4 to degrade TBK1.
- FGR (Tyrosine-protein kinase Fgr) down-regulates the activity of TBK1 by phosphorylation at Tyr354 (SSNQELIyEGRRLVL), Tyr394 (LNTIGLIyEKISLPK).
  Evidence (PMID 28618271; Homo sapiens, HEK-293T cell): The Src family kinases (SFKs) Lck, Hck, and Fgr directly phosphorylate TBK1 at Tyr354/394, to prevent TBK1 dimerization and activation.
- HCK (Tyrosine-protein kinase HCK) down-regulates the activity of TBK1 by phosphorylation at Tyr354 (SSNQELIyEGRRLVL), Tyr394 (LNTIGLIyEKISLPK).
  Evidence (PMID 28618271; Homo sapiens, HEK-293T cell): The Src family kinases (SFKs) Lck, Hck, and Fgr directly phosphorylate TBK1 at Tyr354/394, to prevent TBK1 dimerization and activation.
- LCK (Tyrosine-protein kinase Lck) down-regulates the activity of TBK1 by phosphorylation at Tyr394 (LNTIGLIyEKISLPK), Tyr354 (SSNQELIyEGRRLVL).
  Evidence (PMID 28618271; Homo sapiens, HEK-293T cell): The Src family kinases (SFKs) Lck, Hck, and Fgr directly phosphorylate TBK1 at Tyr354/394, to prevent TBK1 dimerization and activation.
- DTX4 (E3 ubiquitin-protein ligase DTX4) down-regulates TBK1 by ubiquitination.
  Evidence (PMID 10531053; Homo sapiens, neuron): Nlrp4 negatively regulates type i interferon signaling by targeting the kinase tbk1 for degradation via the ubiquitin ligase dtx4